PLCE1 (phospholipase C, epsilon 1)
Signalling relations curated in SPIKE. Organism: Homo sapiens.

- Member of: PLC (family)
- Upstream: HRAS activates (+) PLCE1 by physical interaction [Kelley 2001, PMID 11179219] [Song 2001, PMID 11022048]
- Interacts with: SIAH2 [PMID 17998205]; NRAS (IP) [PMID 16169070]; RASSF7 (Y2H) [PMID 16169070]